Curated chemical-gene interactions, Comparative Toxicogenomics Database (part 7 of 7)
Organism: Homo sapiens

- [the compound co-treated with nutlin 3] results in increased secretion of TUBG1 protein (PMID 38460933)
- [the compound co-treated with nutlin 3] results in increased secretion of TUFM protein (PMID 38460933)
- [the compound co-treated with nutlin 3] results in increased expression of TUSC1 mRNA (PMID 38460933)
- [the compound co-treated with nutlin 3] results in increased secretion of TXN protein (PMID 38460933)
- [the compound co-treated with nutlin 3] results in increased secretion of TXNDC17 protein (PMID 38460933)
- [the compound co-treated with nutlin 3] results in increased secretion of TXNL1 protein (PMID 38460933)
- the compound inhibits the reaction [Acrolein results in increased expression of TXNRD1 mRNA] (PMID 15652504)
- the compound inhibits the reaction [sulforaphane results in increased expression of TXNRD1 mRNA] (PMID 12663510)
- the compound promotes the reaction [salinomycin results in increased expression of TYMP mRNA] (PMID 30796972)
- tanespimycin inhibits the reaction [the compound promotes the reaction [salinomycin results in increased expression of TYMP mRNA]] (PMID 30796972)
- the compound inhibits the reaction [Quercetin results in increased activity of TYR protein] (PMID 14717847)
- [the compound co-treated with nutlin 3] results in increased expression of TYROBP mRNA (PMID 38460933)
- [the compound co-treated with nutlin 3] results in increased expression of TYSND1 mRNA (PMID 38460933)
- [the compound co-treated with nutlin 3] results in increased secretion of U2AF2 protein (PMID 38460933)
- [the compound co-treated with nutlin 3] results in increased expression of UAP1L1 mRNA (PMID 38460933)
- [the compound co-treated with nutlin 3] results in increased secretion of UBA1 protein (PMID 38460933)
- [the compound co-treated with nutlin 3] results in increased secretion of UBAP2 protein (PMID 38460933)
- [the compound co-treated with nutlin 3] results in increased secretion of UBE2I protein (PMID 38460933)
- [the compound co-treated with nutlin 3] results in increased secretion of UBE2L3 protein (PMID 38460933)
- [the compound co-treated with nutlin 3] results in increased secretion of UBE2M protein (PMID 38460933)
- [the compound co-treated with nutlin 3] results in increased secretion of UBE2Z protein (PMID 38460933)
- [the compound co-treated with nutlin 3] results in increased secretion of UBQLN2 protein (PMID 38460933)
- [the compound co-treated with nutlin 3] results in increased secretion of UBQLN4 protein (PMID 38460933)
- [the compound co-treated with nutlin 3] results in increased secretion of UFM1 protein (PMID 38460933)
- [the compound co-treated with nutlin 3] results in increased secretion of UGDH protein (PMID 38460933)
- [the compound co-treated with nutlin 3] results in increased expression of ULBP2 mRNA (PMID 38460933)
- [the compound co-treated with nutlin 3] results in increased secretion of ULBP2 protein (PMID 38460933)
- [the compound co-treated with nutlin 3] results in increased expression of UMODL1 mRNA (PMID 38460933)
- [the compound co-treated with nutlin 3] results in increased secretion of UNC45A protein (PMID 38460933)
- [the compound co-treated with nutlin 3] results in increased secretion of URI1 protein (PMID 38460933)
- [the compound co-treated with nutlin 3] results in increased expression of USH1C mRNA (PMID 38460933)
- [the compound co-treated with nutlin 3] results in increased expression of USH1G mRNA (PMID 38460933)
- [the compound co-treated with nutlin 3] results in increased secretion of USP5 protein (PMID 38460933)
- [the compound co-treated with nutlin 3] results in increased expression of VAMP8 mRNA (PMID 38460933)
- [the compound co-treated with nutlin 3] results in increased expression of VANGL2 mRNA (PMID 38460933)
- [the compound co-treated with nutlin 3] results in increased secretion of VAT1 protein (PMID 38460933)
- [the compound co-treated with nutlin 3] results in increased secretion of VDAC3 protein (PMID 38460933)
- the compound inhibits the reaction [Oxaliplatin results in increased expression of VEGFA mRNA] (PMID 18790786)
- the compound inhibits the reaction [sodium arsenite results in increased expression of VEGFA mRNA] (PMID 11641398)
- the compound inhibits the reaction [Tretinoin results in increased expression of VEGFA mRNA] (PMID 16386082)
- the compound inhibits the reaction [Cadmium Chloride results in increased expression of VIM mRNA] (PMID 9044050)
- [the compound co-treated with nutlin 3] results in increased expression of VMO1 mRNA (PMID 38460933)
- [the compound co-treated with fludioxonil] results in decreased expression of VMP1 mRNA (PMID 23052036)
- the compound inhibits the reaction [Dehydroepiandrosterone results in increased expression of VMP1 mRNA] (PMID 25969534)
- the compound inhibits the reaction [N-(2,3-dichloro-4-hydroxyphenyl)-1-methylcyclohexanecarboxamide results in increased expression of VMP1 mRNA] (PMID 23052036)
- [the compound co-treated with nutlin 3] results in increased secretion of VPS26A protein (PMID 38460933)
- [the compound co-treated with nutlin 3] results in increased secretion of VPS29 protein (PMID 38460933)
- [the compound co-treated with nutlin 3] results in increased secretion of VPS35 protein (PMID 38460933)
- [the compound co-treated with nutlin 3] results in increased secretion of VPS37A protein (PMID 38460933)
- [the compound co-treated with nutlin 3] results in increased expression of VPS37D mRNA (PMID 38460933)
- [the compound co-treated with nutlin 3] results in increased secretion of VPS4A protein (PMID 38460933)
- [the compound co-treated with nutlin 3] results in increased expression of VSIG1 mRNA (PMID 38460933)
- [the compound co-treated with nutlin 3] results in increased expression of VWA7 mRNA (PMID 38460933)
- [the compound co-treated with nutlin 3] results in increased secretion of WARS1 protein (PMID 38460933)
- [the compound co-treated with nutlin 3] results in increased secretion of WBP2 protein (PMID 38460933)
- [the compound co-treated with nutlin 3] results in increased expression of WDFY4 mRNA (PMID 38460933)
- [the compound co-treated with nutlin 3] results in increased secretion of WDR61 protein (PMID 38460933)
- [the compound co-treated with nutlin 3] results in increased expression of WDR63 mRNA (PMID 38460933)
- [the compound co-treated with nutlin 3] results in increased secretion of WDR77 protein (PMID 38460933)
- [the compound co-treated with nutlin 3] results in increased expression of WFDC2 mRNA (PMID 38460933)
- [the compound co-treated with nutlin 3] results in increased expression of WFDC5 mRNA (PMID 38460933)
- [the compound co-treated with nutlin 3] results in increased expression of WNT4 mRNA (PMID 38460933)
- [the compound co-treated with nutlin 3] results in increased expression of WNT9A mRNA (PMID 38460933)
- [the compound co-treated with nutlin 3] results in increased secretion of XPO7 protein (PMID 38460933)
- [the compound co-treated with nutlin 3] results in increased secretion of XPOT protein (PMID 38460933)
- [the compound co-treated with nutlin 3] results in increased expression of YPEL3 mRNA (PMID 38460933)
- [the compound co-treated with nutlin 3] results in increased secretion of YTHDF3 protein (PMID 38460933)
- [the compound co-treated with nutlin 3] results in increased secretion of YWHAH protein (PMID 38460933)
- [the compound co-treated with nutlin 3] results in increased secretion of ZC3HAV1 protein (PMID 38460933)
- [the compound co-treated with nutlin 3] results in increased expression of ZDHHC22 mRNA (PMID 38460933)
- [the compound co-treated with nutlin 3] results in increased expression of ZFP90 mRNA (PMID 38460933)
- [the compound co-treated with nutlin 3] results in increased expression of ZFP92 mRNA (PMID 38460933)
- [the compound co-treated with nutlin 3] results in increased expression of ZFYVE1 mRNA (PMID 38460933)
- [the compound co-treated with nutlin 3] results in increased expression of ZG16B mRNA (PMID 38460933)
- [the compound co-treated with nutlin 3] results in increased expression of ZMAT3 mRNA (PMID 38460933)
- [the compound co-treated with nutlin 3] results in increased secretion of ZNF207 protein (PMID 38460933)
- [the compound co-treated with nutlin 3] results in increased expression of ZNF239 mRNA (PMID 38460933)
- [the compound co-treated with nutlin 3] results in increased expression of ZNF30 mRNA (PMID 38460933)
- [the compound co-treated with nutlin 3] results in increased expression of ZNF385A mRNA (PMID 38460933)
- [the compound co-treated with nutlin 3] results in increased expression of ZNF398 mRNA (PMID 38460933)
- [the compound co-treated with nutlin 3] results in increased expression of ZNF425 mRNA (PMID 38460933)
- [the compound co-treated with nutlin 3] results in increased secretion of ZNF787 protein (PMID 38460933)
- [the compound co-treated with nutlin 3] results in increased expression of ZNF79 mRNA (PMID 38460933)
- [the compound co-treated with nutlin 3] results in increased expression of ZNF860 mRNA (PMID 38460933)
- [the compound co-treated with nutlin 3] results in increased secretion of ZPR1 protein (PMID 38460933)

Effects on cell and tissue processes:
- the compound affects the reaction [[bisphenol A affects amino acid transport] which affects the uptake of D-Aspartic Acid], in Hep G2 Cells (PMID 32363662)
- the compound results in increased apoptotic DNA fragmentation, in Amnion, Epithelium, Cells, Cultured (PMID 10554762)
- the compound results in increased apoptotic DNA fragmentation, in Pancreas, Tumor Cells, Cultured (PMID 10760829)
- the compound results in increased apoptotic DNA fragmentation, in Lymphocytes, Cell Line (PMID 12927789)
- the compound results in increased apoptotic DNA fragmentation, in Stomach, Cell Line, Tumor (PMID 9326359)
- Dexamethasone inhibits the reaction [the compound results in increased apoptotic DNA fragmentation], in Stomach, Cell Line, Tumor (PMID 9326359)
- Mifepristone inhibits the reaction [Dexamethasone inhibits the reaction [the compound results in increased apoptotic DNA fragmentation]], in Stomach, Cell Line, Tumor (PMID 9326359)
- Morphine inhibits the reaction [the compound results in increased apoptotic DNA fragmentation], in Lymphocytes, Cell Line (PMID 12927789)
- Naloxone inhibits the reaction [Morphine inhibits the reaction [the compound results in increased apoptotic DNA fragmentation]], in Lymphocytes, Cell Line (PMID 12927789)
- Acetylcysteine inhibits the reaction [the compound results in increased apoptotic process], in Blood Cells, HL-60 Cells (PMID 10353256)
- AIFM1 affects the reaction [[the compound co-treated with TNFSF10 protein] results in increased apoptotic process], in Neurons, Tumor Cells, Cultured (PMID 17707539)
- Amitrole inhibits the reaction [CAT inhibits the reaction [the compound results in increased apoptotic process]], in Blood Cells, HL-60 Cells (PMID 10353256)
- benzyloxycarbonyl-valyl-alanyl-aspartic acid analog inhibits the reaction [the compound results in increased apoptotic process], in Epithelial Cells, Cells, Cultured (PMID 20616036)
- Butylated Hydroxyanisole inhibits the reaction [the compound results in increased apoptotic process], in Blood Cells, HL-60 Cells (PMID 10353256)
- CAT protein inhibits the reaction [the compound results in increased apoptotic process], in Blood Cells, HL-60 Cells (PMID 10353256)
- [the compound co-treated with FAS protein] affects apoptotic process, in Fibroblasts, Cells, Cultured (PMID 11010806)
- [the compound co-treated with TNFSF10 protein] results in increased apoptotic process, in Neurons, Tumor Cells, Cultured (PMID 17707539)
- the compound inhibits the reaction [[benzyloxycarbonylleucyl-leucyl-leucine aldehyde co-treated with BAX protein] results in increased apoptotic process], in HCT116 Cells (PMID 17912641)
- the compound inhibits the reaction [[benzyloxycarbonylleucyl-leucyl-leucine aldehyde co-treated with BAX protein] results in increased apoptotic process], in Prostate, Cell Line, Tumor (PMID 17912641)
- the compound inhibits the reaction [Fenretinide results in increased apoptotic process], in HL-60 Cells (PMID 7811993)
- the compound inhibits the reaction [[Paclitaxel results in increased phosphorylation of BCL2 protein] which results in increased apoptotic process], in Kidney, Cell Line (PMID 11726273)
- the compound inhibits the reaction [TP53 protein results in increased apoptotic process], in T-Lymphocytes, Tumor Cells, Cultured (PMID 9395239)
- the compound inhibits the reaction [TP53 results in increased apoptotic process], in HeLa Cells (PMID 8570169)
- the compound promotes the reaction [Citalopram results in increased apoptotic process], in Lymphocytes (PMID 9443068)
- the compound promotes the reaction [Clomipramine results in increased apoptotic process], in Lymphocytes (PMID 9443068)
- the compound promotes the reaction [Imipramine results in increased apoptotic process], in Lymphocytes (PMID 9443068)
- the compound promotes the reaction [Quercetin results in increased apoptotic process] (PMID 8069862)
- the compound results in decreased apoptotic process, in B-Lymphocytes, Cells, Cultured (PMID 9647221)
- the compound results in increased apoptotic process, in Blood Cells, HL-60 Cells (PMID 10353256)
- the compound results in increased apoptotic process, in HL-60 Cells (PMID 19738048, 8694823)
- the compound results in increased apoptotic process, in Amnion, Epithelium, Cells, Cultured (PMID 10554762)
- the compound results in increased apoptotic process, in Neuroglia, Tumor Cells, Cultured (PMID 10663630)
- the compound results in increased apoptotic process, in Pancreas, Tumor Cells, Cultured (PMID 10760829)
- the compound results in increased apoptotic process, in Lymphocytes (PMID 17581298)
- the compound results in increased apoptotic process, in Lymphocytes, Cell Line (PMID 12927789)
- the compound results in increased apoptotic process, in Stomach, Cell Line, Tumor (PMID 9326359)
- the compound results in increased apoptotic process, in Jurkat Cells (PMID 10222263)
- the compound results in increased apoptotic process, in Chondrocytes, Cells, Cultured (PMID 16492401)
- the compound results in increased apoptotic process, in Epithelial Cells, Cells, Cultured (PMID 20616036)
- Dexamethasone inhibits the reaction [the compound results in increased apoptotic process], in Stomach, Cell Line, Tumor (PMID 9326359)
- Glucose inhibits the reaction [[S-Nitrosoglutathione results in increased abundance of Nitric Oxide] inhibits the reaction [the compound results in increased apoptotic process]], in Jurkat Cells (PMID 10222263)
- Glucose inhibits the reaction [[S-Nitroso-N-Acetylpenicillamine results in increased abundance of Nitric Oxide] inhibits the reaction [the compound results in increased apoptotic process]], in Jurkat Cells (PMID 10222263)
- [IL1B results in increased abundance of Dinoprostone] inhibits the reaction [the compound results in increased apoptotic process], in Chondrocytes, Cells, Cultured (PMID 16492401)
- Indomethacin inhibits the reaction [the compound results in increased apoptotic process], in Amnion, Epithelium, Cells, Cultured (PMID 10554762)
- Mercaptoethanol inhibits the reaction [the compound results in increased apoptotic process], in Blood Cells, HL-60 Cells (PMID 10353256)
- Mifepristone inhibits the reaction [Dexamethasone inhibits the reaction [the compound results in increased apoptotic process]], in Stomach, Cell Line, Tumor (PMID 9326359)
- Morphine inhibits the reaction [the compound results in increased apoptotic process], in Lymphocytes, Cell Line (PMID 12927789)
- Naloxone inhibits the reaction [Morphine inhibits the reaction [the compound results in increased apoptotic process]], in Lymphocytes, Cell Line (PMID 12927789)
- phenyl-N-tert-butylnitrone inhibits the reaction [the compound results in increased apoptotic process], in Blood Cells, HL-60 Cells (PMID 10353256)
- Piroxicam inhibits the reaction [the compound results in increased apoptotic process], in Amnion, Epithelium, Cells, Cultured (PMID 10554762)
- SH2B3 protein inhibits the reaction [[TNF protein co-treated with the compound] results in increased apoptotic process], in Aorta, Endothelium, Cells, Cultured (PMID 21496118)
- [S-Nitrosoglutathione results in increased abundance of Nitric Oxide] inhibits the reaction [the compound results in increased apoptotic process], in Jurkat Cells (PMID 10222263)
- [S-Nitroso-N-Acetylpenicillamine results in increased abundance of Nitric Oxide] inhibits the reaction [the compound results in increased apoptotic process], in Jurkat Cells (PMID 10222263)
- TNF promotes the reaction [the compound results in increased apoptotic process], in Chondrocytes, Cells, Cultured (PMID 16492401)
- [TNF protein co-treated with the compound] results in increased apoptotic process, in Aorta, Endothelium, Cells, Cultured (PMID 21496118)
- Vitamin E inhibits the reaction [the compound results in increased apoptotic process], in Blood Cells, HL-60 Cells (PMID 10353256)
- [the compound co-treated with TNFSF10] results in increased cell death, in Pancreas, Tumor Cells, Cultured (PMID 11234897)
- the compound inhibits the reaction [benzyloxycarbonylleucyl-leucyl-leucine aldehyde results in increased cell death], in HCT116 Cells (PMID 17912641)
- the compound inhibits the reaction [benzyloxycarbonylleucyl-leucyl-leucine aldehyde results in increased cell death], in Prostate, Cell Line, Tumor (PMID 17912641)
- the compound inhibits the reaction [Vorinostat results in increased cell death], in T-Lymphocytes, Cell Line, Tumor (PMID 11535817)
- the compound results in increased cell death, in Liver, Cell Line, Tumor (PMID 31226288)
- [TNF promotes the reaction [the compound results in increased cell death]] which results in increased activity of CASP3 protein, in Chondrocytes, Cells, Cultured (PMID 16492401)
- [TNF promotes the reaction [the compound results in increased cell death]] which results in increased activity of CASP7 protein, in Chondrocytes, Cells, Cultured (PMID 16492401)
- [TNF promotes the reaction [the compound results in increased cell death]] which results in increased cleavage of PARP1 protein, in Chondrocytes, Cells, Cultured (PMID 16492401)
- the compound results in increased cell differentiation, in HL-60 Cells (PMID 1648909)
- Staurosporine promotes the reaction [the compound results in increased cell differentiation], in HL-60 Cells (PMID 1648909)
- the compound results in decreased cell population proliferation, in Pancreas, Tumor Cells, Cultured (PMID 10760829)
- TNF protein promotes the reaction [the compound results in decreased cell population proliferation], in Pancreas, Tumor Cells, Cultured (PMID 10760829)
- TNFSF10 protein promotes the reaction [the compound results in decreased cell population proliferation], in Pancreas, Tumor Cells, Cultured (PMID 10760829)
- the compound affects cellular component organization, in Bone and Bones, Cell Line, Tumor (PMID 35483669)
- the compound inhibits the reaction [Arsenic Trioxide results in decreased cellular metabolic process], in Lung, Epithelial Cells, Cell Line, Transformed (PMID 34303041)
- the compound results in decreased cellular metabolic process, in HCT116 Cells (PMID 28211448)
- the compound results in increased cellular response to DNA damage stimulus, in Liver, Cell Line, Tumor (PMID 31226288)
- the compound results in increased cellular response to DNA damage stimulus, in Saliva, Leukocytes (PMID 33787950)
- the compound inhibits the reaction [benzyloxycarbonylleucyl-leucyl-leucine aldehyde results in increased cellular response to unfolded protein], in HCT116 Cells (PMID 17912641)
- benzyloxycarbonylvalyl-alanyl-aspartyl fluoromethyl ketone inhibits the reaction [[TNF protein co-treated with the compound] results in increased cysteine-type endopeptidase activity], in Neuroglia, Cell Line, Tumor, Spheroids, Cellular (PMID 23968587)
- [TNF protein co-treated with the compound] results in increased cysteine-type endopeptidase activity, in Neuroglia, Cell Line, Tumor, Spheroids, Cellular (PMID 23968587)
- the compound inhibits the reaction [INS protein results in increased glucose import], in Subcutaneous Fat, Abdominal, Adipocytes (PMID 29380240)
- the compound results in decreased glucose import, in Subcutaneous Fat, Abdominal, Adipocytes (PMID 29380240)
- the compound inhibits the reaction [Hydrogen Peroxide results in increased glutathione biosynthetic process], in Liver, Cell Line, Tumor (PMID 31226288)
- the compound results in decreased glycolytic process, in Leukocytes (PMID 5907287)
- the compound results in increased negative regulation of cell population proliferation, in Bone and Bones, Cell Line, Tumor (PMID 35483669)
- the compound promotes the reaction [[Zinostatin co-treated with Glutathione] results in increased nucleic acid phosphodiester bond hydrolysis] (PMID 9345283)
- the compound results in increased nucleic acid phosphodiester bond hydrolysis, in HL-60 Cells (PMID 8694823)
- the compound results in increased phosphatidylserine exposure on apoptotic cell surface, in HL-60 Cells (PMID 19002561)
- the compound results in increased positive regulation of apoptotic DNA fragmentation, in HL-60 Cells (PMID 19002561)
- [alisol B 23-acetate results in increased positive regulation of cellular response to drug] which results in increased susceptibility to the compound, in Hep G2 Cells, K562 Cells (PMID 15294447)
- the compound results in decreased positive regulation of mitochondrial membrane potential, in HL-60 Cells, Mitochondria (PMID 19002561)
- the compound results in increased positive regulation of mitochondrial outer membrane permeabilization involved in apoptotic signaling pathway, in HL-60 Cells (PMID 19002561)
- [the compound results in increased positive regulation of mitochondrial outer membrane permeabilization involved in apoptotic signaling pathway] which affects the localization of SOD1 protein, in HL-60 Cells (PMID 19002561)
- the compound results in decreased positive regulation of protein import into nucleus, in Pluripotent Stem Cells, Cells, Cultured (PMID 24154490)
- the compound results in increased positive regulation of reactive oxygen species biosynthetic process, in HL-60 Cells (PMID 19002561)
- manganese(III)-tetrakis(4-benzoic acid)porphyrin inhibits the reaction [the compound results in increased positive regulation of reactive oxygen species biosynthetic process], in HL-60 Cells (PMID 19002561)
- the compound results in increased positive regulation of release of cytochrome c from mitochondria, in HL-60 Cells (PMID 19002561)
- [the compound results in increased positive regulation of release of cytochrome c from mitochondria] which affects the localization of CYCS protein, in HL-60 Cells (PMID 19002561)
- the compound results in increased positive regulation of signal transduction by p53 class mediator, in Osteoblasts, Cell Line, Tumor (PMID 26022396)
- the compound results in increased protein oxidation, in HL-60 Cells, Mitochondria (PMID 19002561)
- manganese(III)-tetrakis(4-benzoic acid)porphyrin inhibits the reaction [the compound results in increased protein oxidation], in HL-60 Cells, Mitochondria (PMID 19002561)
- the compound inhibits the reaction [benzyloxycarbonylleucyl-leucyl-leucine aldehyde results in increased protein ubiquitination], in HCT116 Cells (PMID 17912641)
- the compound results in increased reactive oxygen species biosynthetic process, in Liver, Cell Line, Tumor (PMID 31226288)
- the compound affects regulation of DNA-templated transcription, in Bone and Bones, Cell Line, Tumor (PMID 35483669)
- [the compound co-treated with TNFSF10 protein] affects regulation of mitochondrial membrane potential, in Neurons, Tumor Cells, Cultured (PMID 17707539)
- the compound results in decreased stem cell proliferation, in Liver, Neoplastic Stem Cells (PMID 31226288)
- the compound inhibits the reaction [arsenite results in increased stress granule assembly], in HeLa Cells (PMID 34244458)
- the compound inhibits the reaction [[arsenite results in increased stress granule assembly] which affects the localization of G3BP1 protein], in HeLa Cells (PMID 34244458)
- the compound inhibits the reaction [[arsenite results in increased stress granule assembly] which affects the localization of HSP90B1 mRNA], in HeLa Cells (PMID 34244458)
- the compound inhibits the reaction [[Dithiothreitol results in increased stress granule assembly] which affects the localization of CCN2 mRNA], in HeLa Cells (PMID 34244458)
- the compound inhibits the reaction [[Dithiothreitol results in increased stress granule assembly] which affects the localization of ELAVL1 protein], in HeLa Cells (PMID 34244458)
- the compound inhibits the reaction [[Dithiothreitol results in increased stress granule assembly] which affects the localization of G3BP1 protein], in HeLa Cells (PMID 34244458)
- the compound inhibits the reaction [[Dithiothreitol results in increased stress granule assembly] which affects the localization of HSP90B1 mRNA], in HeLa Cells (PMID 34244458)
- the compound inhibits the reaction [[Dithiothreitol results in increased stress granule assembly] which affects the localization of NCL mRNA], in HeLa Cells (PMID 34244458)
- the compound inhibits the reaction [[Dithiothreitol results in increased stress granule assembly] which affects the localization of PABPC1 protein], in HeLa Cells (PMID 34244458)

Compound: Dactinomycin (MeSH D003609)
